Reaction: decanoyl-CoA + (R)-carnitine = O-decanoyl-(R)-carnitine + CoA
Mass and charge balanced.
Compounds:
- decanoyl-CoA (MNXM1092836; chebi:61430), C31H50N7O17P3S, charge -4, SMILES CCCCCCCCCC(=O)SCCNC(=O)CCNC(=O)[C@H](O)C(C)(C)COP(=O)([O-])OP(=O)([O-])OC[C@H]1O[C@@H](N2C=NC3=C2N=CN=C3N)[C@H](O)[C@@H]1OP(=O)([O-])[O-]
- (R)-carnitine (MNXM1105737; chebi:16347), C7H15NO3, charge 0, SMILES C[N+](C)(C)C[C@H](O)CC(=O)[O-]
- O-decanoyl-(R)-carnitine (MNXM1103533; chebi:28717), C17H33NO4, charge 0, SMILES CCCCCCCCCC(=O)O[C@H](CC(=O)[O-])C[N+](C)(C)C
- CoA (MNXM727276; chebi:57287), C21H32N7O16P3S, charge -4, SMILES CC(C)(COP(=O)([O-])OP(=O)([O-])OC[C@H]1O[C@@H](N2C=NC3=C2N=CN=C3N)[C@H](O)[C@@H]1OP(=O)([O-])[O-])[C@@H](O)C(=O)NCCC(=O)NCCS

The same reaction in each source database:
- BiGG: Coenzyme A + Decanoyl Carnitine = L-Carnitine + Decanoyl-CoA (n-C10:0CoA)
- MetaCyc: decanoyl-CoA + L-carnitine <=> O-decanoyl-L-carnitine + coenzyme A
- Rhea: decanoyl-CoA + (R)-carnitine = O-decanoyl-(R)-carnitine + CoA
- SABIO-RK: L-Carnitine + Decanoyl-CoA = Coenzyme A + O-Decanoyl-L-carnitine
- ModelSEED: Carnitine + Decanoyl-CoA = CoA + O-Decanoyl-L-carnitine

Names: Production of Decanoylcarnitine; carnitine O-palmitoyltransferase; carnitine O-acetyltransferase
EC numbers: 2.3.1.21 (carnitine O-palmitoyltransferase); 2.3.1.7 (carnitine O-acetyltransferase)
Source identifiers: BiGG C100CPT1, MetaCyc RXN-18371, Rhea 44828, SABIO-RK 6694, ModelSEED rxn45217
MetaNetX MNXR189490
